Kinetic measurements of one enzymatic reaction (part 1 of 2)
Comamonas testosteroni: 3alpha-hydroxysteroid dehydrogenase (B-specific) (EC 1.1.1.50).
  NAD+ + 5alpha-Androstane-3alpha-ol-17-one => 5alpha-Androstane-3,17-dione + NADH + H+; pH 8.9; concentration(NAD+) 0.0002 M, Km(5alpha-Androstane-3alpha-ol-17-one) 2.44e-05 M, Vmax 0.0001717 mol s^-1 g^-1
Comamonas testosteroni: 3alpha-hydroxysteroid dehydrogenase (B-specific) (EC 1.1.1.50), hsdA (P80702). Source: Functional expression, purification, and characterization of 3alpha-hydroxysteroid dehydrogenase/carbonyl reductase from Comamonas testosteroni (PMID 10833462).
  5alpha-Androstane-3,17-dione + H+ + NADH => NAD+ + 5alpha-Androstane-3alpha-ol-17-one; recombinant; pH 7; concentration(NADH) 0.0002 M, Vmax 0.001428 mol s^-1 g^-1, Km(5alpha-Androstane-3,17-dione) 4.22e-05 M
  5alpha-Androstane-3alpha-ol-17-one + NAD+ => NADH + H+ + 5alpha-Androstane-3,17-dione; recombinant; pH 8.9; concentration(NAD+) 0.0002 M, Km(5alpha-Androstane-3alpha-ol-17-one) 3.11e-05 M, Vmax 0.001983 mol s^-1 g^-1
Comamonas testosteroni: 3alpha-hydroxysteroid dehydrogenase (B-specific) (EC 1.1.1.50), hsdA (P80702). Source: Mechanistic roles of Ser-114, Tyr-155, and Lys-159 in 3alpha-hydroxysteroid dehydrogenase/carbonyl reductase from Comamonas testosteroni (PMID 15572373).
  NAD+ + 5alpha-Androstane-3alpha-ol-17-one => NADH + 5alpha-Androstane-3,17-dione
  5alpha-Androstane-3alpha-ol-17-one + NAD+ => NADH + 5alpha-Androstane-3,17-dione
  NAD+ + 5alpha-Androstane-3alpha-ol-17-one => 5alpha-Androstane-3,17-dione + NADH
  values for wildtype, pH 10.5, 25.0 °C: Km(5alpha-Androstane-3alpha-ol-17-one) 5.5e-06 M, kcat(5alpha-Androstane-3alpha-ol-17-one) 318 s^-1, kcat/Km(5alpha-Androstane-3alpha-ol-17-one) 5.8e+07 M^-1 s^-1
  values for mutant S11.34A, pH 10.5, 25.0 °C: Km(5alpha-Androstane-3alpha-ol-17-one) 7e-06 M, kcat(5alpha-Androstane-3alpha-ol-17-one) 0.12 s^-1, kcat/Km(5alpha-Androstane-3alpha-ol-17-one) 1.7e+04 M^-1 s^-1
  values for mutant Y155F, pH 10.5, 25.0 °C: Km(5alpha-Androstane-3alpha-ol-17-one) 7.4e-05 M, kcat(5alpha-Androstane-3alpha-ol-17-one) 1.5 s^-1, kcat/Km(5alpha-Androstane-3alpha-ol-17-one) 2e+04 M^-1 s^-1
  values for mutant K159A, pH 10.5, 25.0 °C: Km(5alpha-Androstane-3alpha-ol-17-one) 6.5e-05 M, kcat(5alpha-Androstane-3alpha-ol-17-one) 18.9 s^-1, kcat/Km(5alpha-Androstane-3alpha-ol-17-one) 2.9e+05 M^-1 s^-1
  values for mutant Y155F/K159A, pH 10.5, 25.0 °C: Km(5alpha-Androstane-3alpha-ol-17-one) 0.0001 M, kcat(5alpha-Androstane-3alpha-ol-17-one) 0.003 s^-1, kcat/Km(5alpha-Androstane-3alpha-ol-17-one) 30 M^-1 s^-1
  values for mutant S11.34A/Y155F, pH 10.5, 25.0 °C: Km(5alpha-Androstane-3alpha-ol-17-one) 4.4e-07 M, kcat(5alpha-Androstane-3alpha-ol-17-one) 0.0028 s^-1, kcat/Km(5alpha-Androstane-3alpha-ol-17-one) 6200 M^-1 s^-1
  values for wildtype, pH 5.5, 25.0 °C: kcat/Km(5alpha-Androstane-3alpha-ol-17-one) 4.3e+07 M^-1 s^-1
  values for mutant Y155F, pH 5.5, 25.0 °C: kcat/Km(5alpha-Androstane-3alpha-ol-17-one) 1.7e+04 M^-1 s^-1
  values for mutant K159A, pH 5.5, 25.0 °C: kcat/Km(5alpha-Androstane-3alpha-ol-17-one) 2.4e+05 M^-1 s^-1
  values for mutant Y155F/K159A, pH 5.5, 25.0 °C: kcat/Km(5alpha-Androstane-3alpha-ol-17-one) 71 M^-1 s^-1
  values for mutant S11.34A, pH 5.5, 25.0 °C: kcat/Km(5alpha-Androstane-3alpha-ol-17-one) 7300 M^-1 s^-1
Comamonas testosteroni: 3alpha-hydroxysteroid dehydrogenase (B-specific) (EC 1.1.1.50), hsdA (P80702). Source: 3Alpha-hydroxysteroid dehydrogenase from Pseudomonas testosteroni: kinetic properties with NAD and its thionicotinamide analogue (PMID 234846).
  5alpha-Androstane-3alpha-ol-17-one + NAD+ => NADH + 5alpha-Androstane-3,17-dione + H+; rate law Ordered Bi Bi; pH 7, 25 °C; Keq 0.06, Vmax 116.7 mol s^-1 mol^-1, Ki(5alpha-Androstane-3alpha-ol-17-one) 8.4e-06 M, concentration(5alpha-Androstane-3alpha-ol-17-one) 4.4e-06 to 3.5e-05 M, Kd(NAD+) 0.0002 M, Km(5alpha-Androstane-3alpha-ol-17-one) 6.6e-06 M, Km(NAD+) 0.0002 M, concentration(NAD+) 8.5e-05 to 0.00068 M
  H+ + NADH + 5alpha-Androstane-3,17-dione => NAD+ + 5alpha-Androstane-3alpha-ol-17-one; rate law Ordered Bi Bi; pH 7, 25 °C; concentration(NADH) 2.13e-05 to 0.00017 M, Kd(NADH) 1.75e-05 M, Km(NADH) 2.1e-05 M, concentration(5alpha-Androstane-3,17-dione) 4.4e-06 to 3.5e-05 M, Km(5alpha-Androstane-3,17-dione) 8e-06 M, Vmax 137.5 mol s^-1 mol^-1, Keq 0.06, Ki(5alpha-Androstane-3,17-dione) 7.6e-06 M
  5alpha-Androstane-3alpha-ol-17-one + NAD+ => 5alpha-Androstane-3,17-dione + NADH + H+; rate law Ordered Bi Bi; pH 9.5, 25 °C; Km(5alpha-Androstane-3alpha-ol-17-one) 2.4e-06 M, concentration(5alpha-Androstane-3alpha-ol-17-one) 0 to 3.5e-05 M, concentration(NAD+) 0.00017 M
Homo sapiens: With NAD(+) or NADP(+) as acceptor (EC 1.1.1), DHRS9 (Q9BPW9). Source: Characterization of a novel type of human microsomal 3alpha -hydroxysteroid dehydrogenase: unique tissue distribution and catalytic properties (PMID 11294878).
  NAD+ + 5alpha-Androstane-3alpha-ol-17-one => H+ + NADH + 5alpha-Androstane-3,17-dione; recombinant; pH 7.4, 37 °C; Vmax 2.433e-07 ± 6.667e-09 mol s^-1 g^-1, concentration(NAD+) 0.001 M, concentration(5alpha-Androstane-3alpha-ol-17-one) 5e-07 to 2.5e-05 M, Km(5alpha-Androstane-3alpha-ol-17-one) 2.4e-05 ± 1e-06 M
Homo sapiens: retinol dehydrogenase (EC 1.1.1.105), RDH16 (O75452). Source: cDNA cloning and characterization of a new human microsomal NAD+-dependent dehydrogenase that oxidizes all-trans-retinol and 3alpha-hydroxysteroids (PMID 9677409).
  5alpha-Androstane-3alpha-ol-17-one + NAD+ => 5alpha-Androstane-3,17-dione + H+ + NADH; tissue liver; rate law Michaelis-Menten; recombinant; pH 7.3, 37 °C; Vmax 4.333e-08 ± 1.667e-09 mol s^-1 g^-1, concentration(5alpha-Androstane-3alpha-ol-17-one) 0 to 1e-06 M, Km(5alpha-Androstane-3alpha-ol-17-one) 1.4e-07 ± 2e-08 M, concentration(NAD+) 0.001 M
  NAD+ + 5alpha-Androstane-3alpha-ol-17-one => 5alpha-Androstane-3,17-dione + H+ + NADH; tissue liver; rate law Michaelis-Menten; recombinant; pH 7.3, 37 °C; concentration(NAD+) 0 to 6.4e-06 M, concentration(5alpha-Androstane-3alpha-ol-17-one) 1e-06 M, Km(NAD+) 1.3e-07 ± 1e-08 M, Vmax 4.333e-08 ± 1.667e-09 mol s^-1 g^-1
  5alpha-Androstane-3alpha-ol-17-one + NAD+ => 5alpha-Androstane-3,17-dione + H+ + NADH; tissue liver; inhibited by Retinol; rate law Competitive inhibition; recombinant; pH 7.3, 37 °C; Ki(Retinol) 5.8e-06 ± 1.3e-06 M, Km(5alpha-Androstane-3alpha-ol-17-one) 1.4e-07 ± 2e-08 M, concentration(5alpha-Androstane-3alpha-ol-17-one) 6.25e-08 to 1e-06 M, concentration(Retinol) 0 to 1e-05 M, concentration(NAD+) 0.001 M, Vmax 4.333e-08 ± 1.667e-09 mol s^-1 g^-1
  5alpha-Androstane-3alpha-ol-17-one + NAD+ => H+ + NADH + 5alpha-Androstane-3,17-dione; tissue liver; inhibited by 13-cis-Retinol; rate law Competitive inhibition; recombinant; pH 7.3, 37 °C; Vmax 4.333e-08 ± 1.667e-09 mol s^-1 g^-1, Ki(13-cis-Retinol) 3.5e-06 ± 7e-07 M, concentration(5alpha-Androstane-3alpha-ol-17-one) 6.25e-08 to 1e-06 M, concentration(13-cis-Retinol) 0 to 1e-05 M, concentration(NAD+) 0.001 M, Km(5alpha-Androstane-3alpha-ol-17-one) 1.4e-07 ± 2e-08 M
  5alpha-Androstane-3alpha-ol-17-one + NAD+ => H+ + 5alpha-Androstane-3,17-dione + NADH; tissue liver; inhibited by Retinol-(cellular-retinol-binding-protein); rate law Competitive inhibition; recombinant; pH 7.3, 37 °C; Ki(Retinol-(cellular-retinol-binding-protein)) 3.6e-06 ± 4e-07 M, Vmax 4.333e-08 ± 1.667e-09 mol s^-1 g^-1, concentration(NAD+) 0.001 M, concentration(5alpha-Androstane-3alpha-ol-17-one) 6.25e-08 to 1e-06 M, concentration(Retinol-(cellular-retinol-binding-protein)) 0 to 1e-05 M, Km(5alpha-Androstane-3alpha-ol-17-one) 1.4e-07 ± 2e-08 M
  NAD+ + 5alpha-Androstane-3alpha-ol-17-one => NADH + 5alpha-Androstane-3,17-dione + H+; tissue liver; inhibited by Citral
Homo sapiens: 3alpha-hydroxysteroid 3-dehydrogenase (EC 1.1.1.357), HSD17B6 (O14756). Source: Molecular characterization of a first human 3(alpha-->beta)-hydroxysteroid epimerase (PMID 10896656).
  5alpha-Androstane-3alpha-ol-17-one + NAD+ => H+ + 5alpha-Androstane-3,17-dione + NADH; tissue liver; recombinant; pH 7.4, 37 °C; Km(5alpha-Androstane-3alpha-ol-17-one) 4e-07 M, concentration(NAD+) 0.001 M
  H+ + NADH + 5alpha-Androstane-3,17-dione => NAD+ + 5alpha-Androstane-3alpha-ol-17-one; tissue liver; recombinant; pH 7.4, 37 °C; concentration(NADH) 0.001 M, Km(5alpha-Androstane-3,17-dione) 4e-07 M
Homo sapiens: 3alpha-hydroxysteroid 3-dehydrogenase (EC 1.1.1.357), AKR1C2 (P52895). Source: Conversion of human steroid 5β-reductase (AKR1D1) into 3β-hydroxysteroid dehydrogenase by single point mutation E120H: example of perfect enzyme engineering (PMID 22437839).
  NAD+ + 5alpha-Androstane-3alpha-ol-17-one => NADH + H+ + 5alpha-Androstane-3,17-dione; rate law Michaelis-Menten; pH 7, 37 °C; concentration(5alpha-Androstane-3alpha-ol-17-one) 2e-07 to 6e-05 M, kcat/Km(5alpha-Androstane-3alpha-ol-17-one) 2300 M^-1 s^-1, Km(5alpha-Androstane-3alpha-ol-17-one) 9.3e-06 ± 9e-07 M, kcat 0.0217 ± 0.0008 s^-1, concentration(NAD+) 0.0023 M
Homo sapiens: 3(or 17)beta-hydroxysteroid dehydrogenase (EC 1.1.1.51), HSD17B10 (Q99714). Source: Human brain short chain L-3-hydroxyacyl coenzyme A dehydrogenase is a single-domain multifunctional enzyme. Characterization of a novel 17beta-hydroxysteroid dehydrogenase (PMID 10329704).
  NAD+ + 5alpha-Androstane-3alpha-ol-17-one => NADH + H+ + 5alpha-Androstane-3,17-dione; tissue brain; rate law Michaelis-Menten; recombinant; pH 8, 25 °C; Vmax 2.017e-07 ± 1.5e-08 mol s^-1 g^-1, Km(5alpha-Androstane-3alpha-ol-17-one) 4.5e-05 ± 9.3e-06 M, concentration(NAD+) 0.001 M, concentration(5alpha-Androstane-3alpha-ol-17-one) 0 to 0.0001 M, kcat 0.011 ± 0.0013 s^-1
  5alpha-Androstane-3alpha-ol-17-one + NAD+ => H+ + 5alpha-Androstane-3,17-dione + NADH; tissue brain; rate law Michaelis-Menten; recombinant; pH 8, 25 °C; concentration(5alpha-Androstane-3alpha-ol-17-one) 0.0001 M, Km(NAD+) 0.000242 ± 5.6e-05 M, Vmax 2.017e-07 ± 1.5e-08 mol s^-1 g^-1, concentration(NAD+) 0 to 0.001 M, kcat 0.011 ± 0.0013 s^-1
Mesocricetus auratus: carbonyl reductase (NADPH) (EC 1.1.1.184).
  H+ + 5alpha-Androstane-3,17-dione + NADH => 5alpha-Androstane-3alpha-ol-17-one + NAD+; rate law Michaelis-Menten; recombinant; pH 7, 25 °C; Km(5alpha-Androstane-3,17-dione) 1e-05 M, Vmax/Km(5alpha-Androstane-3,17-dione) 3.75 katal M^-1 g^-1, concentration(NADH) 0.0001 M, Vmax 3.75e-05 katal g^-1
Mesocricetus auratus: carbonyl reductase (NADPH) (EC 1.1.1.184), Q9Z245. Source: Enzymatic characteristics and subcellular distribution of a short-chain dehydrogenase/reductase family protein, P26h, in hamster testis and epididymis (PMID 11141073).
  NAD+ + 5alpha-Androstane-3alpha-ol-17-one => 5alpha-Androstane-3,17-dione + H+ + NADH; tissue testis; rate law Michaelis-Menten; recombinant; pH 7, 25 °C; Vmax 1.35e-05 katal g^-1, concentration(NAD+) 0.001 M, Vmax/Km(5alpha-Androstane-3alpha-ol-17-one) 0.6833 katal M^-1 g^-1, Km(5alpha-Androstane-3alpha-ol-17-one) 2e-05 M
Mesocricetus auratus: 3alpha-hydroxysteroid dehydrogenase (A-specific) (EC 1.1.1.213). Source: Demonstration of 3 alpha(17 beta)-hydroxysteroid dehydrogenase distinct from 3 alpha-hydroxysteroid dehydrogenase in hamster liver (PMID 2317205).
  H+ + 5alpha-Androstane-3,17-dione + NADH => 5alpha-Androstane-3alpha-ol-17-one + NAD+; tissue liver; rate law Michaelis-Menten; pH 7.5, 25 °C; concentration(NADH) 0.0002 M, kcat 0.04167 s^-1, concentration(5alpha-Androstane-3,17-dione) 1e-05 M
Pseudomonas sp.: 3alpha-hydroxysteroid dehydrogenase (B-specific) (EC 1.1.1.50).
  NAD+ + 5alpha-Androstane-3alpha-ol-17-one => 5alpha-Androstane-3,17-dione + NADH + H+; pH 8.9; Km(5alpha-Androstane-3alpha-ol-17-one) 2.67e-05 M, concentration(NAD+) 0.0002 M, Vmax 9.167e-05 mol s^-1 g^-1
Rattus norvegicus: 3alpha-hydroxysteroid dehydrogenase (A-specific) (EC 1.1.1.213), Akr1c9 (P23457). Source: Steroid-binding site residues dictate optimal substrate positioning in rat 3alpha-hydroxysteroid dehydrogenase (3alpha-HSD or AKR1C9) (PMID 12604226).
  NAD+ + 5alpha-Androstane-3alpha-ol-17-one => NADH + 5alpha-Androstane-3,17-dione; tissue liver; rate law Sequential ordered Bi Bi; recombinant; pH 7, 37 °C; concentration(NAD+) 0.0023 M, Km(5alpha-Androstane-3alpha-ol-17-one) 7.5e-05 M, kcat 2.667 s^-1, kcat/Km(5alpha-Androstane-3alpha-ol-17-one) 3.533e+04 M^-1 s^-1
  5alpha-Androstane-3alpha-ol-17-one + NAD+ => NADH + 5alpha-Androstane-3,17-dione; tissue liver; kcat/Km(3alpha-Hydroxy-5alpha-androstan-17-one) 2.417e+04 M^-1 s^-1, concentration(NAD+) 0.0023 M, Km(3alpha-Hydroxy-5alpha-androstan-17-one) 0.000122 M, kcat 2.933 s^-1
  5alpha-Androstane-3alpha-ol-17-one + NAD+ => NADH + 5alpha-Androstane-3,17-dione; tissue liver; Km(3alpha-Hydroxy-5alpha-androstan-17-one) 0.000367 M, concentration(NAD+) 0.0023 M, kcat 0.01167 s^-1, kcat/Km(3alpha-Hydroxy-5alpha-androstan-17-one) 33.33 M^-1 s^-1
  NAD+ + 5alpha-Androstane-3alpha-ol-17-one => NADH + 5alpha-Androstane-3,17-dione; tissue liver; concentration(NAD+) 0.0023 M, kcat/Km(3alpha-Hydroxy-5alpha-androstan-17-one) 50 M^-1 s^-1, kcat 0.015 s^-1, Km(3alpha-Hydroxy-5alpha-androstan-17-one) 0.000268 M
  NAD+ + 5alpha-Androstane-3alpha-ol-17-one => 5alpha-Androstane-3,17-dione + NADH; tissue liver; kcat/Km(3alpha-Hydroxy-5alpha-androstan-17-one) 33.33 M^-1 s^-1, concentration(NAD+) 0.0023 M, Km(3alpha-Hydroxy-5alpha-androstan-17-one) 0.00025 M, kcat 0.009167 s^-1
  5alpha-Androstane-3alpha-ol-17-one + NAD+ => 5alpha-Androstane-3,17-dione + NADH; tissue liver; concentration(NAD+) 0.0023 M, Km(3alpha-Hydroxy-5alpha-androstan-17-one) 0.000205 M, kcat 0.1617 s^-1, kcat/Km(3alpha-Hydroxy-5alpha-androstan-17-one) 833.3 M^-1 s^-1
  NAD+ + 5alpha-Androstane-3alpha-ol-17-one => 5alpha-Androstane-3,17-dione + NADH; tissue liver; Km(3alpha-Hydroxy-5alpha-androstan-17-one) 0.000186 M, kcat 0.04033 s^-1, kcat/Km(3alpha-Hydroxy-5alpha-androstan-17-one) 216.7 M^-1 s^-1, concentration(NAD+) 0.0023 M
  NAD+ + 5alpha-Androstane-3alpha-ol-17-one => 5alpha-Androstane-3,17-dione + NADH; tissue liver; kcat/Km(3alpha-Hydroxy-5alpha-androstan-17-one) 150 M^-1 s^-1, Km(3alpha-Hydroxy-5alpha-androstan-17-one) 0.000529 M, concentration(NAD+) 0.0023 M, kcat 0.08117 s^-1
Rattus norvegicus: 3alpha-hydroxysteroid dehydrogenase (A-specific) (EC 1.1.1.213), Akr1c9 (P23457). Source: The kinetic mechanism catalysed by homogeneous rat liver 3 alpha-hydroxysteroid dehydrogenase. Evidence for binary and ternary dead-end complexes containing non-steroidal anti-inflammatory drugs (PMID 1898369).
  5alpha-Androstane-3alpha-ol-17-one + NAD+ => H+ + NADH + 5alpha-Androstane-3,17-dione; tissue liver; inhibited by Indomethacin; rate law Uncompetitive inhibition; pH 7, 25 °C; Ki(Indomethacin) 5.7e-07 M, concentration(Indomethacin) 0 to 6.18e-06 M, Km(NAD+) 0.0007599 ± 9.72e-05 M, concentration(NAD+) 0.0003 to 0.002 M, Vmax 5.02e-05 ± 3.1e-06 mol s^-1 g^-1, concentration(5alpha-Androstane-3alpha-ol-17-one) 7.5e-05 M
  5alpha-Androstane-3alpha-ol-17-one + NAD+ => 5alpha-Androstane-3,17-dione + H+ + NADH; tissue liver; inhibited by Indomethacin; rate law Competitive inhibition; pH 7, 25 °C; Vmax 5.02e-05 ± 3.1e-06 mol s^-1 g^-1, Km(5alpha-Androstane-3alpha-ol-17-one) 4.74e-05 ± 4.9e-06 M, concentration(Indomethacin) 0 to 4.4e-06 M, Ki(Indomethacin) 7.4e-07 M, concentration(5alpha-Androstane-3alpha-ol-17-one) 1.8e-05 to 8e-05 M, concentration(NAD+) 0.0023 M
  5alpha-Androstane-3,17-dione + NADH + H+ => NAD+ + 5alpha-Androstane-3alpha-ol-17-one; tissue liver; rate law Sequential ordered Bi Bi; pH 7, 25 °C; concentration(unknown compound) 0.00153 mg/ml, concentration(NADH) 2.88e-05 to 0.000169 M, concentration(5alpha-Androstane-3,17-dione) 4e-06 to 5e-05 M, Kd(NADH) 0.0001939 ± 9.85e-05 M, Km(5alpha-Androstane-3,17-dione) 1.74e-06 ± 7.5e-07 M, Kd(5alpha-Androstane-3,17-dione) 1.04e-05 ± 2.9e-06 M, Km(NADH) 3.26e-05 ± 6.3e-06 M, Vmax 1.49e-05 ± 9.333e-07 mol s^-1 g^-1
  NAD+ + 5alpha-Androstane-3alpha-ol-17-one => H+ + 5alpha-Androstane-3,17-dione + NADH; tissue liver; rate law Sequential ordered Bi Bi; concentration(unknown compound) 0.00153 mg/ml, Kd(NAD+) 0.0002851 ± 5.17e-05 M, Vmax 5.02e-05 ± 3.1e-06 mol s^-1 g^-1, Km(5alpha-Androstane-3alpha-ol-17-one) 4.74e-05 ± 4.9e-06 M, concentration(NAD+) 0.000316 to 0.00247 M, Km(NAD+) 0.0007599 ± 9.72e-05 M, Kd(5alpha-Androstane-3alpha-ol-17-one) 1.78e-05 ± 3.7e-06 M, concentration(5alpha-Androstane-3alpha-ol-17-one) 9e-07 to 5e-05 M
  5alpha-Androstane-3alpha-ol-17-one + NAD+ => H+ + NADH + 5alpha-Androstane-3,17-dione; tissue liver; specific enz. activity 3.217e-05 mol s^-1 g^-1, concentration(5alpha-Androstane-3alpha-ol-17-one) 7.5e-05 M, concentration(NAD+) 0.0023 M
Rattus norvegicus: 3alpha-hydroxysteroid dehydrogenase (A-specific) (EC 1.1.1.213), Akr1c9 (P23457). Source: Identification of 7 alpha,12 alpha-dihydroxy-5 beta-cholestan-3-one 3 alpha-hydroxysteroid dehydrogenase (PMID 3459552).
  NAD+ + 5alpha-Androstane-3alpha-ol-17-one => 5alpha-Androstane-3,17-dione + NADH + H+; tissue liver; rate law Michaelis-Menten; recombinant; pH 7.4, 30 °C; Km(5alpha-Androstane-3alpha-ol-17-one) 3.53e-05 M, kcat/Km(5alpha-Androstane-3alpha-ol-17-one) 1333 M^-1 s^-1, kcat 0.04833 s^-1, concentration(5alpha-Androstane-3alpha-ol-17-one) 0 to 0.0001 M, concentration(NAD+) 0.0001 M
Rattus norvegicus: 3alpha-hydroxysteroid dehydrogenase (A-specific) (EC 1.1.1.213), Akr1c9 (P23457). Source: Overexpression and mutagenesis of the cDNA for rat liver 3 alpha-hydroxysteroid/dihydrodiol dehydrogenase. Role of cysteines and tyrosines in catalysis (PMID 8175784).
  5alpha-Androstane-3alpha-ol-17-one + NAD+ => NADH + 5alpha-Androstane-3,17-dione + H+; tissue liver; rate law Ordered Bi Bi; recombinant; pH 7, 25 °C; concentration(5alpha-Androstane-3alpha-ol-17-one) 1.15e-05 to 7.3e-05 M, kcat 1.26 ± 0.1417 s^-1, concentration(NAD+) 0.0023 M, Km(5alpha-Androstane-3alpha-ol-17-one) 4.63e-05 ± 9.9e-06 M, kcat/Km(5alpha-Androstane-3alpha-ol-17-one) 2.667e+04 M^-1 s^-1
  5alpha-Androstane-3,17-dione + NADH + H+ => NAD+ + 5alpha-Androstane-3alpha-ol-17-one; tissue liver; rate law Ordered Bi Bi; recombinant; pH 7, 25 °C; Km(5alpha-Androstane-3,17-dione) 4.1e-06 ± 3e-07 M, concentration(5alpha-Androstane-3,17-dione) 2.4e-07 to 2.84e-05 M, kcat 0.28 ± 0.006667 s^-1, kcat/Km(5alpha-Androstane-3,17-dione) 6.833e+04 M^-1 s^-1, concentration(NADH) 0.00018 M
  NAD+ + 5alpha-Androstane-3alpha-ol-17-one => 5alpha-Androstane-3,17-dione + H+ + NADH; tissue liver; rate law Ordered Bi Bi; recombinant; pH 7, 25 °C; Km(NAD+) 0.00094 ± 6.4e-05 M, concentration(NAD+) 9e-05 to 0.0033 M, concentration(5alpha-Androstane-3alpha-ol-17-one) 7.5e-05 M, kcat/Km(NAD+) 1167 M^-1 s^-1, kcat 1.14 ± 0.03 s^-1
  NADH + 5alpha-Androstane-3,17-dione + H+ => NAD+ + 5alpha-Androstane-3alpha-ol-17-one; tissue liver; rate law Ordered Bi Bi; recombinant; pH 7, 25 °C; kcat 0.29 ± 0.006667 s^-1, concentration(NADH) 4.3e-06 to 0.0001746 M, kcat/Km(NADH) 1.167e+04 M^-1 s^-1, Km(NADH) 2.67e-05 ± 1.9e-06 M, concentration(5alpha-Androstane-3,17-dione) 3e-05 M
  NAD+ + 5alpha-Androstane-3alpha-ol-17-one => 5alpha-Androstane-3,17-dione + H+ + NADH; tissue liver; rate law Ordered Bi Bi; pH 7, 25 °C; kcat/Km(5alpha-Androstane-3alpha-ol-17-one) 3.833e+04 M^-1 s^-1, Km(5alpha-Androstane-3alpha-ol-17-one) 5.7e-05 ± 1.22e-05 M, concentration(NAD+) 0.0023 M, kcat 2.167 ± 0.2667 s^-1, concentration(5alpha-Androstane-3alpha-ol-17-one) 1.15e-05 to 7.3e-05 M
  5alpha-Androstane-3,17-dione + NADH + H+ => NAD+ + 5alpha-Androstane-3alpha-ol-17-one; tissue liver; rate law Ordered Bi Bi; pH 7, 25 °C; Km(5alpha-Androstane-3,17-dione) 6.3e-06 ± 6e-07 M, concentration(5alpha-Androstane-3,17-dione) 2.4e-07 to 2.84e-05 M, kcat 0.54 ± 0.01833 s^-1, kcat/Km(5alpha-Androstane-3,17-dione) 8.5e+04 M^-1 s^-1, concentration(NADH) 0.00018 M
  5alpha-Androstane-3alpha-ol-17-one + NAD+ => NADH + H+ + 5alpha-Androstane-3,17-dione; tissue liver; rate law Ordered Bi Bi; pH 7, 25 °C; Km(NAD+) 0.000725 ± 0.000104 M, concentration(NAD+) 9e-05 to 0.0033 M, concentration(5alpha-Androstane-3alpha-ol-17-one) 7.5e-05 M, kcat 2.05 ± 0.1167 s^-1, kcat/Km(NAD+) 2833 M^-1 s^-1
  NADH + 5alpha-Androstane-3,17-dione + H+ => 5alpha-Androstane-3alpha-ol-17-one + NAD+; tissue liver; rate law Ordered Bi Bi; pH 7, 25 °C; concentration(NADH) 4.3e-06 to 0.0001746 M, concentration(5alpha-Androstane-3,17-dione) 3e-05 M, kcat/Km(NADH) 1.667e+04 M^-1 s^-1, kcat 0.43 ± 0.01833 s^-1, Km(NADH) 2.67e-05 ± 3e-06 M
  NAD+ + 5alpha-Androstane-3alpha-ol-17-one => 5alpha-Androstane-3,17-dione + H+ + NADH; tissue liver; Km(Androsterone) 4.29e-05 ± 7.6e-06 M, concentration(Androsterone) 1.15e-05 to 7.3e-05 M, concentration(NAD+) 0.0023 M, kcat 2.07 ± 0.185 s^-1, kcat/Km(Androsterone) 5e+04 M^-1 s^-1
  NAD+ + 5alpha-Androstane-3alpha-ol-17-one => H+ + 5alpha-Androstane-3,17-dione + NADH; tissue liver; concentration(NAD+) 9e-05 to 0.0033 M, Km(NAD+) 0.00086 ± 0.00011 M, concentration(Androsterone) 7.5e-05 M, kcat/Km(NAD+) 2000 M^-1 s^-1, kcat 1.683 ± 0.1 s^-1
  5alpha-Androstane-3,17-dione + H+ + NADH => 5alpha-Androstane-3alpha-ol-17-one + NAD+; tissue liver; kcat/Km(5alpha-Androstane-3,17-dione) 1.3e+05 M^-1 s^-1, concentration(NADH) 0.00018 M, concentration(5alpha-Androstane-3,17-dione) 2.4e-07 to 2.84e-05 M, Km(5alpha-Androstane-3,17-dione) 3.5e-06 ± 3e-07 M, kcat 0.45 ± 0.01167 s^-1
  NADH + H+ + 5alpha-Androstane-3,17-dione => NAD+ + 5alpha-Androstane-3alpha-ol-17-one; tissue liver; concentration(5alpha-Androstane-3,17-dione) 3e-05 M, kcat 2.52e-05 ± 7e-07 M, kcat/Km(NADH) 1.833e+04 M^-1 s^-1, Km(NADH) 0.385 ± 0.04 s^-1, concentration(NADH) 4.3e-06 to 0.0001746 M
  NAD+ + 5alpha-Androstane-3alpha-ol-17-one => 5alpha-Androstane-3,17-dione + H+ + NADH; tissue liver; concentration(NAD+) 0.0023 M, Km(Androsterone) 6.52e-05 ± 8.6e-06 M, kcat 1.19 ± 0.09167 s^-1, concentration(Androsterone) 1.15e-05 to 7.3e-05 M, kcat/Km(Androsterone) 1.833e+04 M^-1 s^-1
  5alpha-Androstane-3alpha-ol-17-one + NAD+ => 5alpha-Androstane-3,17-dione + H+ + NADH; tissue liver; concentration(Androsterone) 7.5e-05 M, Km(NAD+) 0.00071 ± 0.0001 M, kcat/Km(NAD+) 1333 M^-1 s^-1, kcat 0.85 ± 0.05 s^-1, concentration(NAD+) 9e-05 to 0.0033 M
  H+ + NADH + 5alpha-Androstane-3,17-dione => NAD+ + 5alpha-Androstane-3alpha-ol-17-one; tissue liver; Km(5alpha-Androstane-3,17-dione) 1.87e-05 ± 2e-06 M, kcat 0.53 ± 0.025 s^-1, concentration(NADH) 0.00018 M, kcat/Km(5alpha-Androstane-3,17-dione) 2.833e+04 M^-1 s^-1, concentration(5alpha-Androstane-3,17-dione) 2.4e-07 to 2.84e-05 M
  5alpha-Androstane-3,17-dione + H+ + NADH => NAD+ + 5alpha-Androstane-3alpha-ol-17-one; tissue liver; Km(NADH) 0.8417 ± 0.07667 s^-1, kcat 2.58e-05 ± 1.1e-06 M, concentration(NADH) 4.3e-06 to 0.0001746 M, concentration(5alpha-Androstane-3,17-dione) 3e-05 M, kcat/Km(NADH) 8333 M^-1 s^-1
  NAD+ + 5alpha-Androstane-3alpha-ol-17-one => H+ + 5alpha-Androstane-3,17-dione + NADH; tissue liver; concentration(Androsterone) 1.15e-05 to 7.3e-05 M, kcat/Km(Androsterone) 5e+04 M^-1 s^-1, kcat 1.47 ± 0.105 s^-1, Km(Androsterone) 2.98e-05 ± 5e-06 M, concentration(NAD+) 0.0023 M
  5alpha-Androstane-3alpha-ol-17-one + NAD+ => H+ + NADH + 5alpha-Androstane-3,17-dione; tissue liver; Km(NAD+) 0.001 ± 6e-05 M, concentration(NAD+) 9e-05 to 0.0033 M, kcat/Km(NAD+) 1667 M^-1 s^-1, concentration(Androsterone) 7.5e-05 M, kcat 1.59 ± 0.04333 s^-1
  H+ + 5alpha-Androstane-3,17-dione + NADH => NAD+ + 5alpha-Androstane-3alpha-ol-17-one; tissue liver; kcat/Km(5alpha-Androstane-3,17-dione) 7e+04 M^-1 s^-1, concentration(NADH) 0.00018 M, concentration(5alpha-Androstane-3,17-dione) 2.4e-07 to 2.84e-05 M, Km(5alpha-Androstane-3,17-dione) 5.8e-06 ± 5e-07 M, kcat 0.41 ± 0.01167 s^-1
  5alpha-Androstane-3,17-dione + NADH + H+ => NAD+ + 5alpha-Androstane-3alpha-ol-17-one; tissue liver; kcat/Km(NADH) 1.833e+04 M^-1 s^-1, concentration(5alpha-Androstane-3,17-dione) 3e-05 M, Km(NADH) 0.3417 ± 0.02167 s^-1, concentration(NADH) 4.3e-06 to 0.0001746 M, kcat 2.16e-05 ± 4e-07 M
  NAD+ + 5alpha-Androstane-3alpha-ol-17-one => H+ + NADH + 5alpha-Androstane-3,17-dione; tissue liver; concentration(NAD+) 0.0023 M, Km(Androsterone) 2.92e-05 ± 3.2e-06 M, concentration(Androsterone) 1.15e-05 to 7.3e-05 M, kcat/Km(Androsterone) 4e+04 M^-1 s^-1, kcat 1.14 ± 0.05 s^-1
  NAD+ + 5alpha-Androstane-3alpha-ol-17-one => H+ + NADH + 5alpha-Androstane-3,17-dione; tissue liver; concentration(Androsterone) 7.5e-05 M, Km(NAD+) 0.00083 ± 0.00012 M, concentration(NAD+) 9e-05 to 0.0033 M, kcat 1.43 ± 0.08 s^-1, kcat/Km(NAD+) 1667 M^-1 s^-1
  NADH + H+ + 5alpha-Androstane-3,17-dione => 5alpha-Androstane-3alpha-ol-17-one + NAD+; tissue liver; kcat 0.27 ± 0.01167 s^-1, Km(5alpha-Androstane-3,17-dione) 4.2e-06 ± 4e-07 M, concentration(NADH) 0.00018 M, concentration(5alpha-Androstane-3,17-dione) 2.4e-07 to 2.84e-05 M, kcat/Km(5alpha-Androstane-3,17-dione) 6.5e+04 M^-1 s^-1
  NADH + 5alpha-Androstane-3,17-dione + H+ => NAD+ + 5alpha-Androstane-3alpha-ol-17-one; tissue liver; kcat 2.16e-05 ± 7e-07 M, concentration(NADH) 4.3e-06 to 0.0001746 M, kcat/Km(NADH) 1.167e+04 M^-1 s^-1, concentration(5alpha-Androstane-3,17-dione) 3e-05 M, Km(NADH) 0.505 ± 0.04333 s^-1
  5alpha-Androstane-3alpha-ol-17-one + NAD+ => 5alpha-Androstane-3,17-dione + NADH + H+; tissue liver; inhibited by Indomethacin; rate law Competitive inhibition; recombinant; pH 7, 25 °C; Ki(Indomethacin) 7.9e-07 M, concentration(5alpha-Androstane-3alpha-ol-17-one) 7.5e-05 M, concentration(NAD+) 0.0023 M

Reaction: NAD+ + 5alpha-Androstane-3alpha-ol-17-one <-> NADH + H+ + 5alpha-Androstane-3,17-dione (SABIO-RK)